Ligand: TNFRSF10A
Organism: Homo sapiens
Protein name: Tumor necrosis factor receptor superfamily member 10A

Receptors in cell-cell communication lists:
TNFSF10 (Tumor necrosis factor ligand superfamily member 10): listed by Baccin 2019 (via LIANA), HPMR (via LIANA), OmniPath ligrecextra; most lists have ligand and receptor the other way round; PMID 10894161, 9082980, 20103630, 10549288, 15766588, 9325248, 10894160, 19427028, 16189514, 26457518, 12628743